Relations of Homo sapiens MNDA in Comparative Toxicogenomics Database, through Pathway Commons
Pathway Commons computed the links between genes from records about chemicals. Many just mean that two genes share a chemical or a treatment in the cited papers.

MNDA has its expression controlled by IFNA1 [PMID 20370541]; IFNA13 [PMID 20370541].
MNDA is affected by 4-hydroxynon-2-enal [PMID 12419474]; S-(1,2-dichlorovinyl)-L-cysteine [PMID 35811015]; all-trans-retinoic acid [PMID 17218384, 33167477]; benzo[a]pyrene [PMID 20064835]; cadmium atom [PMID 35301059]; caffeine [PMID 35688186]; lipopolysaccharide [PMID 35811015]; nickel atom [PMID 23195993, 24768652, 25583101]; ozone [PMID 35430440]; sulforaphane [PMID 26833863]; tetrathiomolybdate(2-) [PMID 37290678]; zidovudine [PMID 20370541].